Pathway figure: Model of pmCB1s and mtCB1s in presynaptic nerve terminals
Paper: Do cannabinoids reduce brain power?. Bradley E. Alger, et al. Nat Neurosci. ;15(4):499-501. PMC3388600, F1
Candidate Homo sapiens genes, from OCR of the figure and alias matching: PRKAR1A, PRKAR1B, PRKAR2B, PRKACG, PRKAR2A, WDTC1, PRKACB, PRKACA

Caption: Model of pmCB1s and mtCB1s in presynaptic nerve terminals. Stimulation is represented by solid arrows and inhibition by dotted lines. Postsynaptic depolarization induces Ca2+ influx and the subsequent activation of DGLα results in 2-AG synthesis and release. 2-AG is degraded by MAGL in mitochondria and other presynaptic intracellular compartments. Weak DSI produces only enough 2-AG for pmCB1 activation; strong DSI generates enough to also activate mtCB1s. Stimulation of pmCB1 reduces transmitter release mainly by inhibiting presynaptic, voltage-gated Ca2+ channels (not shown). Stimulation of mtCB1 inhibits the cAMP-PKA pathway and thereby inhibits the activity of complex I in the electron transport chain. The resulting reduction of mitochondrial respiration triggers further inhibition of transmitter release through an unknown mechanism. Complex I can also be inhibited by rotenone. Membrane permeant agonists such as HU210 or antagonists such as AM251 gain access to both pmCB1s and mtCB1s. However, hemopressin, a membrane-impermeant CB1 antagonist, prevents eCB effects only partially because it inhibits only pmCB1s. Similarly, the membrane-impermeant CB1 agonist HU-biot activates only pmCB1s and so cannot completely occlude eCB-mediated effects if mtCB1s are involved.
